Text mining of the figure suggests these Homo sapiens genes: TKT, PGK1, PGAM1, LDHA, IDH2, CS, PDHA1, ME2

Caption: Succinylation play a vital role in metabolic reprogramming. Succinylation in tumor cells plays a crucial role in regulating metabolic enzymes involved in glycolysis, TCA cycle, and the pentose phosphate pathway (PPP). “↑” refers to up-regulated enzyme activity; “↓” refers to down-regulated enzyme activity
Paper: Succinylation: A Functional Nexus Between Metabolic Reprogramming and Epigenetic Modifications in Cancer. Dan Liu, et al. Molecules. 2026 Mar;31(5). PMC12985780, F2
Pathway figure: Succinylation play a vital role in metabolic reprogramming
